LIN54: pathway-derived functional interactions
Reactome functional interaction network. Organism: Homo sapiens.

- LIN54 inhibits (-) and is acted on by [activation, expression control, inhibition] E2F1.
- LIN54 inhibits (-) and is acted on by [activation, inhibition] MAX, MYC.
- LIN54 is acted on by [activation, same complex, same reaction, shared input] TFDP1, TFDP2.
- LIN54 is acted on by [catalysis] DYRK1A.
- LIN54 is functionally linked, without direction, to [same complex, same reaction, shared input] E2F4, E2F5, RBL2.
- LIN54 is functionally linked, without direction, to [same complex, shared input] FOXM1, MYBL2.
- LIN54 is functionally linked, without direction, to [same complex] LIN37, LIN52, LIN9, RBBP4.
- LIN54 is functionally linked, without direction, to [same reaction] HDAC1, RBL1.